13,14-Dihydro PGF-1a
Organism: Homo sapiens

Receptors in cell-cell communication lists:
1. PTGFR (Prostaglandin F2-alpha receptor): listed by MetaLinksDB; metabolite binding; score 379